Pathway figure: Following CARNIVAL analysis (or re-uploading previous results) the user can carry out pathway enrichment and visualisation on the inferred signalling network
Paper: MAVEN: compound mechanism of action analysis and visualisation using transcriptomics and compound structure data in R/Shiny. Layla Hosseini-Gerami, et al. BMC Bioinformatics. 2023;24(6):344. PMC10502988, F8
Text mining of the figure suggests these Homo sapiens genes: PRKACA, ERBB2, PIK3CA, PIK3CD, ABL1, RET, RARA, ZBTB16, CREB1, EGR1, ELK4, EPAS1, ESR1, MAX, HBP1, FOXO3, FOXO1, FOXO4, ETS1, NCOA2, RELA, NR2F6, HSF1, NR2F1, SOX2, SREBF1, SPI1, SREBF2, MAPK3, MAP2K1, EP300, ERBB4, PIK3CG, EGFR

Caption: Following CARNIVAL analysis (or re-uploading previous results) the user can carry out pathway enrichment and visualisation on the inferred signalling network. Here, pathway enrichment was carried out on the network derived from lapatinib data with the built-in Biocarta MSigDB gene set, and the HER2 signalling pathway is highlighted on the network (as green nodes)
